Reaction: N-(9Z-octadecenoyl) ethanolamine + a phosphatidate + H(+) = an N-oleoyl-phosphatidylethanolamine + H2O
Mass and charge balanced.
Compounds:
- N-(9Z-octadecenoyl) ethanolamine (MNXM107386; chebi:71466), C20H39NO2, charge 0, SMILES CCCCCCCC/C=C\CCCCCCCC(=O)NCCO
- a phosphatidate (MNXM1107831; metacycM:L-PHOSPHATIDATE), C5H5O8P*2, charge -2, SMILES [*]C(=O)OC[C@H](COP(=O)([O-])[O-])OC([*])=O
- H(+) (MNXM1; mnx:PROTON), H, charge 1, SMILES [H+]
- an N-oleoyl-phosphatidylethanolamine (MNXM743953; metacycM:N-Oleoyl-PE), C25H43NO9P*2, charge -1, SMILES [*]C(=O)OC[C@H](COP(=O)([O-])OCCNC(=O)CCCCCCC/C=C\CCCCCCCC)OC([*])=O
- H2O (WATER; mnx:WATER), H2O, charge 0, SMILES [H]O[H]

The same reaction in each source database:
- MetaCyc: an N-oleoyl-phosphatidylethanolamine + H2O => oleoyl ethanolamide + a phosphatidate + H+

Names: N-acetylphosphatidylethanolamine-hydrolyzing phospholipase D
EC numbers: 3.1.4.54 (N-acetylphosphatidylethanolamine-hydrolyzing phospholipase D)
Source identifiers: MetaCyc RXN-20517
MetaNetX MNXR164872
